CellML model, repository ModelEngineering/ExplorerSB: A Thermodynamic Model of the Cardiac Sarcoplasmic/Endoplasmic Ca(2+) (SERCA) Pump

Publication: PMID 19254563

This CellML model has been unit checked and is known to run in both OpenCell and COR. This particular version of the CellML model describes the two-state SERCA model and recreates figure 12. In order to recreate this figure we have had to add an additional equation to the model to define the rate of change in ATP. Please also note there are typographical errors in the original paper and [H+] should be raised to the power of n (n=2) for T_Hi and T_Hsr. Also in figure 12 the concentrations of ADP should be 8uM and 20uM rather than 20uM and 40uM.
ABSTRACT: We present a biophysically based kinetic model of the cardiac SERCA pump that consolidates a range of experimental data into a consistent and thermodynamically constrained framework. The SERCA model consists of a number of sub-states with partial reactions that are sensitive to Ca(2+) and pH, and to the metabolites MgATP, MgADP, and Pi. Optimization of model parameters to fit experimental data favors a fully cooperative Ca(2+)-binding mechanism and predicts a Ca(2+)/H(+) counter-transport stoichiometry of 2. Moreover, the order of binding of the partial reactions, particularly the binding of MgATP, proves to be a strong determinant of the ability of the model to fit the data. A thermodynamic investigation of the model indicates that the binding of MgATP has a large inhibitory effect on the maximal reverse rate of the pump. The model is suitable for integrating into whole-cell models of cardiac electrophysiology and Ca(2+) dynamics to simulate the effects on the cell of compromised metabolism arising in ischemia and hypoxia.
The complete original paper reference is cited below:
A Thermodynamic Model of the Cardiac Sarcoplasmic/Endoplasmic Ca(2+) (SERCA) Pump, Kenneth Tran, Nicolas P. Smith, Denis S. Loiselle, and Edmund J. Crampin, 2009, Biophysical Journal, 96 (5) 2029-2042. PubMed ID: 19254563

Component SERCA
  values: k_p1 = 25900 second order rate constant, k_p2 = 2540 first order rate constant, k_p3 = 20.5 first order rate constant, k_m1 = 2 first order rate constant, k_m2 = 67200 second order rate constant, k_m3 = 149 second order rate constant, kdcai = 0.9 millimolar, kdcasr = 2.24 millimolar, kdh1 = 1.09e-05 millimolar, kdhi = 0.00354 millimolar squared, kdhsr = 1.05e-08 millimolar squared, kdh = 7.24e-05 millimolar, n = 2, Ca_i = 0.001 millimolar, Ca_sr = 1 millimolar, H_i = 0.0001 millimolar, ATP = 0.01 millimolar, ADP = 0.02 millimolar, P_i = 1 millimolar
  T_Cai = Ca_i / kdcai
  T_Casr = Ca_sr / kdcasr
  T_H1 = H_i / kdh1
  T_Hi = H_i^n / kdhi
  T_Hsr = H_i^n / kdhsr
  T_H = H_i / kdh
  T_ATP = ATP / kdatp
  kdatp = k_m1 / k_p1
  a_p1 = k_p2 * T_ATP * T_Cai^2 / (T_ATP * T_Cai^2 + T_Hi * (1 + T_ATP * (1 + T_H1 + T_Cai^2)))
  a_p2 = k_p3 * T_Hsr / (T_Hsr * (1 + T_H) + T_H * (1 + T_Casr^2))
  a_m1 = k_m2 * ADP * T_Casr^2 * T_H / (T_Hsr * (1 + T_H) + T_H * (1 + T_Casr^2))
  a_m2 = k_m3 * P_i * T_Hi / (T_ATP * T_Cai^2 + T_Hi * (1 + T_ATP * (1 + T_H1 + T_Cai^2)))
  s2 = a_p1 + a_p2 + a_m1 + a_m2
  v_cycle = (a_p1 * a_p2 - a_m1 * a_m2) / s2
  d(ATP)/dtime = 0.1